plekhh1 (ZFIN:ZDB-GENE-061219-1)
Organism: Danio rerio
Type: Gene Ontology causal activity model

Annotated activities:
- plekhh1 acts causally upstream of or within blood vessel morphogenesis [mutant phenotype: PMID 17065323]
- plekhh1 acts causally upstream of or within branching involved in blood vessel morphogenesis [mutant phenotype: PMID 17065323]
- plekhh1 acts causally upstream of or within not axon guidance [mutant phenotype: PMID 17065323]